Pathway: L-methionine biosynthesis via salvage pathway
Organism: Bos taurus (Bovine)

Class: Amino-acid biosynthesis

Sub-pathway: S-methyl-5-thio-alpha-D-ribose 1-phosphate from S-methyl-5'-thioadenosine (phosphorylase route)
Step 1 of 1: S-methyl-5'-thioadenosine phosphorylase, gene MTAP, UniProt Q3MHF7, EC 2.4.2.28
  S-methyl-5'-thioadenosine + phosphate => 5-(methylsulfanyl)-alpha-D-ribose 1-phosphate + adenine [RHEA:11852] PMID:2108157
  Location: Cytoplasm. Nucleus
  Evidence for the pathway: by sequence model

Sub-pathway: L-methionine from S-methyl-5-thio-alpha-D-ribose 1-phosphate
Step 1 of 6: Methylthioribose-1-phosphate isomerase, gene MRI1, UniProt Q2NL31, EC 5.3.1.23
  5-(methylsulfanyl)-alpha-D-ribose 1-phosphate = 5-(methylsulfanyl)-D-ribulose 1-phosphate [RHEA:19989]
  Location: Cytoplasm. Nucleus
  Function: Catalyzes the interconversion of methylthioribose-1-phosphate (MTR-1-P) into methylthioribulose-1-phosphate (MTRu-1-P).
  Evidence for the pathway: by sequence model
Step 2 of 6: Methylthioribulose-1-phosphate dehydratase, gene APIP, UniProt Q0VCJ2, EC 4.2.1.109
  5-(methylsulfanyl)-D-ribulose 1-phosphate = 5-methylsulfanyl-2,3-dioxopentyl phosphate + H2O [RHEA:15549]
  Cofactors: Zn(2+)
  Location: Cytoplasm
  Evidence for the pathway: by sequence model
Step 3 of 6: Enolase-phosphatase E1, gene ENOPH1, UniProt Q0VD27, EC 3.1.3.77
  5-methylsulfanyl-2,3-dioxopentyl phosphate + H2O = 1,2-dihydroxy-5-(methylsulfanyl)pent-1-en-3-one + phosphate [RHEA:21700]
  Cofactors: Mg(2+)
  Location: Cytoplasm. Nucleus
  Evidence for the pathway: by sequence model
Step 4 of 6: Enolase-phosphatase E1, gene ENOPH1, UniProt Q0VD27, EC 3.1.3.77
  5-methylsulfanyl-2,3-dioxopentyl phosphate + H2O = 1,2-dihydroxy-5-(methylsulfanyl)pent-1-en-3-one + phosphate [RHEA:21700]
  Cofactors: Mg(2+)
  Location: Cytoplasm. Nucleus
  Evidence for the pathway: by sequence model
Step 5 of 6: Acireductone dioxygenase, gene ADI1, UniProt Q3ZBL1, EC 1.13.11.54, 1.13.11.53
  1,2-dihydroxy-5-(methylsulfanyl)pent-1-en-3-one + O2 = 4-methylsulfanyl-2-oxobutanoate + formate + 2 H(+) [RHEA:24504]
  1,2-dihydroxy-5-(methylsulfanyl)pent-1-en-3-one + O2 = 3-(methylsulfanyl)propanoate + CO + formate + 2 H(+) [RHEA:14161]
  Cofactors: Fe(2+), Ni(2+)
  Location: Cytoplasm. Nucleus. Cell membrane; Peripheral membrane protein; Cytoplasmic side
  Function: Catalyzes 2 different reactions between oxygen and the acireductone 1,2-dihydroxy-3-keto-5-methylthiopentene (DHK-MTPene) depending upon the metal bound in the active site. Fe-containing acireductone dioxygenase (Fe-ARD) produces formate and 2-keto-4-methylthiobutyrate (KMTB), the alpha-ketoacid precursor of methionine in the methionine recycle pathway. Ni-containing acireductone dioxygenase (Ni-ARD) produces methylthiopropionate, carbon monoxide and formate, and does not lie on the methionine recycle pathway. Also down-regulates cell migration mediated by MMP14.
  Evidence for the pathway: by sequence model
